D-galactaro-1,4-lactone (cpd41408) in ModelSEED biochemistry

formula C6H7O7, charge -1; SMILES O=C([O-])[C@@H](O)[C@@H]1OC(=O)[C@H](O)[C@H]1O; InChIKey XECPAIJNBXCOBO-LKELSTGYSA-M

Synonyms: (2S)-[(2R,3R,4R)-3,4-dihydroxy-5-oxotetrahydrofuran-2-yl](hydroxy)acetate; D-galactaro-1,4-lactone anion

ChEBI 85317

Formed in:
- 1,5-galactarolactone <=> D-galactaro-1,4-lactone (rxn52114)
Consumed in:
- D-galactaro-1,4-lactone => H+ + 5-Dehydro-4-deoxy-D-glucarate (rxn52118)